OptFlux repository model iOD907: Histidine metabolism
Organism: Kluyveromyces lactis NRRL Y-1140
13 reactions and 9 genes.

1. R03243 C3 (L-Histidinolphosphate+2-Oxoglutarate<=>3-(Imidazol-4-yl)-2-oxopropylphosphate+L-Glutamate), EC 2.6.1.9
   C00026 2-Oxoglutarate + C01100_L-Histidinol phosphate_C6H12N3O4P <-> C00025 L-Glutamate + C01267_3-(Imidazol-4-yl)-2-oxopropyl phosphate_C6H9N2O5P  (cytoplasmic)
   Genes: HIS5_KLULA_KLLA0F03509g

2. R04558 C3 (N-(5'-Phospho-D-1'-ribulosylformimino)-5-amino-1-(5''-phospho-D-ribosyl)-4-imidazolecarboxamide+L-Glutamine<=>D-erythro-1-(Imidazol-4-yl)glycerol3-phosphate+1-(5'-Phosphoribosyl)-5-amino-4-imidazolecarboxamide+L-Glutamate)
   C04916 N-(5'-Phospho-D-1'-ribulosylformimino)-5-amino-1-(5''-phospho-D-ribosyl)-4-imidazolecarboxamide + C00064 L-Glutamine <-> C00025 L-Glutamate + C04677 1-(5'-Phosphoribosyl)-5-amino-4-imidazolecarboxamide + C04666_D-erythro-1-(Imidazol-4-yl)glycerol 3-phosphate_C6H11N2O6P  (cytoplasmic)

3. R03457 C3 (D-erythro-1-(Imidazol-4-yl)glycerol3-phosphate<=>3-(Imidazol-4-yl)-2-oxopropylphosphate+H2O), EC 4.2.1.19
   C04666_D-erythro-1-(Imidazol-4-yl)glycerol 3-phosphate_C6H11N2O6P <-> C00001 H2O + C01267_3-(Imidazol-4-yl)-2-oxopropyl phosphate_C6H9N2O5P  (cytoplasmic)
   Genes: HIS3_KLLA0F00968g

4. R04996 C3 (Methylimidazoleacetaldehyde+NAD++H2O<=>Methylimidazoleaceticacid+NADH+H+), EC 1.2.1.5
   C00001 H2O + C05827_Methylimidazole acetaldehyde_C6H8N2O + C00003 NAD+ <-> C05828_Methylimidazoleacetic acid_C6H8N2O2 + C00004 NADH + C00080 H+  (cytoplasmic)
   Genes: ALD4_KLULA_KLLA0F00440g or ALD5_KLULA_KLLA0C07777g

5. R03012 C3 (L-Histidinol+NAD+<=>L-Histidinal+NADH+H+), EC 1.1.1.23
   C00860 L-Histidinol + C00003 NAD+ <-> C00004 NADH + C00080 H+ + C01929 L-Histidinal  (cytoplasmic)
   Genes: HIS4_KLLA0C01452g

6. R01163 C3 (L-Histidinal+H2O+NAD+=>L-Histidine+NADH+H+), EC 1.1.1.23
   C00001 H2O + C00003 NAD+ + C01929 L-Histidinal -> C00135 L-Histidine + C00004 NADH + C00080 H+  (cytoplasmic)
   Genes: HIS4_KLLA0C01452g

7. R01159 C3 (L-Histidine+S-Adenosyl-L-methionine=>N(pi)-Methyl-L-histidine+S-Adenosyl-L-homocysteine)
   C00135 L-Histidine + C00019 S-Adenosyl-L-methionine -> C01152 N(pi)-Methyl-L-histidine + C00021 S-Adenosyl-L-homocysteine  (cytoplasmic)

8. R02150 C3 (Histamine+Oxygen+H2O=>Imidazole-4-acetaldehyde+NH3+Hydrogenperoxide), EC 1.4.3.22
   C00001 H2O + C00388 Histamine + C00007 Oxygen -> C00027_Hydrogen peroxide_H2O2 + C05130 Imidazole-4-acetaldehyde + C00014 NH3  (cytoplasmic)
   Genes: AMO1_KLULA_KLLA0E18371g

9. R04035 C3 (1-(5-Phospho-D-ribosyl)-ATP+H2O=>Phosphoribosyl-AMP+Diphosphate), EC 3.6.1.31
   C02739 1-(5-Phospho-D-ribosyl)-ATP + C00001 H2O -> C00013 Diphosphate + C02741 Phosphoribosyl-AMP  (cytoplasmic)
   Genes: HIS4_KLLA0C01452g

10. R04037 C3 (Phosphoribosyl-AMP+H2O<=>5-(5-Phospho-D-ribosylaminoformimino)-1-(5-phosphoribosyl)-imidazole-4-carboxamide), EC 3.5.4.19
   C00001 H2O + C02741 Phosphoribosyl-AMP <-> C04896 5-(5-Phospho-D-ribosylaminoformimino)-1-(5-phosphoribosyl)-imidazole-4-carboxamide  (cytoplasmic)
   Genes: HIS4_KLLA0C01452g

11. R04640 C3 (5-(5-Phospho-D-ribosylaminoformimino)-1-(5-phosphoribosyl)-imidazole-4-carboxamide<=>N-(5'-Phospho-D-1'-ribulosylformimino)-5-amino-1-(5''-phospho-D-ribosyl)-4-imidazolecarboxamide), EC 5.3.1.16
   C04896 5-(5-Phospho-D-ribosylaminoformimino)-1-(5-phosphoribosyl)-imidazole-4-carboxamide <-> C04916 N-(5'-Phospho-D-1'-ribulosylformimino)-5-amino-1-(5''-phospho-D-ribosyl)-4-imidazolecarboxamide  (cytoplasmic)
   Genes: HIS6_KLLA0D16148g

12. R03013 C3 (L-Histidinolphosphate+H2O=>L-Histidinol+Orthophosphate), EC 3.1.3.15
   C00001 H2O + C01100_L-Histidinol phosphate_C6H12N3O4P -> C00860 L-Histidinol + C00009 Orthophosphate  (cytoplasmic)
   Genes: HIS2_KLULA_KLLA0A08470g

13. R01071 C3 (ATP+5-Phospho-alpha-D-ribose1-diphosphate=>1-(5-Phospho-D-ribosyl)-ATP+Diphosphate), EC 2.4.2.17
   C00119_5-Phospho-alpha-D-ribose 1-diphosphate_C5H13O14P3 + C00002 ATP -> C00013 Diphosphate + C02739 1-(5-Phospho-D-ribosyl)-ATP  (cytoplasmic)
   Genes: HIS1_KLLA0F27489g

Genes: HIS5_KLULA_KLLA0F03509g, ALD4_KLULA_KLLA0F00440g, ALD5_KLULA_KLLA0C07777g, AMO1_KLULA_KLLA0E18371g, HIS4_KLLA0C01452g, HIS2_KLULA_KLLA0A08470g, HIS3_KLLA0F00968g, HIS1_KLLA0F27489g, HIS6_KLLA0D16148g